Adenosylcobalamin biosynthesis in Pseudomonas fluorescens (strain Pf0-1)

Class: Cofactor biosynthesis

Member: Cobyric acid synthase, gene cobQ (Pfl01_1646), UniProt Q3KFR7
  Function: Catalyzes amidations at positions B, D, E, and G on adenosylcobyrinic A,C-diamide. NH(2) groups are provided by glutamine, and one molecule of ATP is hydrogenolyzed for each amidation.
  Evidence for the pathway: by sequence model

Sub-pathway: precorrin-2 from uroporphyrinogen III
Step 1 of 1: Siroheme synthase, gene cysG (Pfl01_3581), UniProt Q3KA85, EC 2.1.1.107, 1.3.1.76, 4.99.1.4
  uroporphyrinogen III + 2 S-adenosyl-L-methionine = precorrin-2 + 2 S-adenosyl-L-homocysteine + H(+) [RHEA:32459]
  precorrin-2 + NAD(+) = sirohydrochlorin + NADH + 2 H(+) [RHEA:15613]
  siroheme + 2 H(+) = sirohydrochlorin + Fe(2+) [RHEA:24360]
  Evidence for the pathway: by sequence model

Sub-pathway: sirohydrochlorin from precorrin-2
Step 1 of 1: Siroheme synthase, gene cysG (Pfl01_3581), UniProt Q3KA85, EC 2.1.1.107, 1.3.1.76, 4.99.1.4
  uroporphyrinogen III + 2 S-adenosyl-L-methionine = precorrin-2 + 2 S-adenosyl-L-homocysteine + H(+) [RHEA:32459]
  precorrin-2 + NAD(+) = sirohydrochlorin + NADH + 2 H(+) [RHEA:15613]
  siroheme + 2 H(+) = sirohydrochlorin + Fe(2+) [RHEA:24360]
  Evidence for the pathway: by sequence model

Sub-pathway: cob(II)yrinate a,c-diamide from sirohydrochlorin (anaerobic route)
Step 6 of 10: Cobalt-precorrin-5B C(1)-methyltransferase, gene cbiD (Pfl01_0602), UniProt Q3KIR0, EC 2.1.1.195
  Co-precorrin-5B + S-adenosyl-L-methionine = Co-precorrin-6A + S-adenosyl-L-homocysteine [RHEA:26285]
  Evidence for the pathway: by sequence model

Sub-pathway: adenosylcobalamin from cob(II)yrinate a,c-diamide
Step 7 of 7: Adenosylcobinamide-GDP ribazoletransferase, gene cobS (Pfl01_1650), UniProt Q3KFR3, EC 2.7.8.26
  alpha-ribazole + adenosylcob(III)inamide-GDP = adenosylcob(III)alamin + GMP + H(+) [RHEA:16049]
  alpha-ribazole 5'-phosphate + adenosylcob(III)inamide-GDP = adenosylcob(III)alamin 5'-phosphate + GMP + H(+) [RHEA:23560]
  Cofactors: Mg(2+)
  Location: Cell inner membrane; Multi-pass membrane protein
  Function: Joins adenosylcobinamide-GDP and alpha-ribazole to generate adenosylcobalamin (Ado-cobalamin). Also synthesizes adenosylcobalamin 5'-phosphate from adenosylcobinamide-GDP and alpha-ribazole 5'-phosphate.
  Evidence for the pathway: by sequence model
